Organism: Pseudomonas aeruginosa PAO1
Location: Cytoplasmic
General function: metabolic process
Specific function: methyltransferase activity

Gene Ontology:
Function: methyltransferase activity
Process: metabolic process

Protein: hypothetical protein (PA2088)